Reaction: Gly-Met + H2O = glycine + L-methionine
Not balanced or not checked.
Compounds:
- Gly-Met (MNXM1093061; biggM:gly_met)
- H2O (WATER; mnx:WATER), H2O, charge 0, SMILES [H]O[H]
- glycine (MNXM29; chebi:57305), C2H5NO2, charge 0, SMILES [NH3+]CC(=O)[O-]
- L-methionine (MNXM738804; chebi:57844), C5H11NO2S, charge 0, SMILES CSCC[C@H]([NH3+])C(=O)[O-]

The same reaction in each source database:
- BiGG: Glycine + L-Methionine = H2O H2O + Gly-Met

Names: Aminopeptidase

Source identifiers: BiGG AMPEP9
MetaNetX MNXR154657
